MNXR174557: Mg2+-ATPase

Reaction: H(+) (MNXM1) [side 1] + 18:3-16:3-PA (MNXM32581) [side 2] + ADP (MNXM40333) [side 1] + phosphate (MNXM9) [side 1] = 18:3-16:3-PA (MNXM32581) [side 1] + ATP (MNXM3) [side 1] + H2O (WATER) [side 1]
Mass and charge balanced. Transport between compartments.
Compounds:
- H(+) (MNXM1; mnx:PROTON), H, charge 1, SMILES [H+]
- 18:3-16:3-PA (MNXM32581; chebi:191289), C37H59O8P, charge -2, SMILES CC/C=C\C/C=C\C/C=C\CCCCCCCC(=O)OC[C@H](COP(=O)([O-])[O-])OC(=O)CCCCC/C=C\C/C=C\C/C=C\CC
- ADP (MNXM40333; chebi:456216), C10H12N5O10P2, charge -3, SMILES NC1=NC=NC2=C1N=CN2[C@@H]1O[C@H](COP(=O)([O-])OP(=O)([O-])[O-])[C@@H](O)[C@H]1O
- phosphate (MNXM9; chebi:43474), HO4P, charge -2, SMILES [H]OP(=O)([O-])[O-]
- ATP (MNXM3; chebi:30616), C10H12N5O13P3, charge -4, SMILES NC1=NC=NC2=C1N=CN2[C@@H]1O[C@H](COP(=O)([O-])OP(=O)([O-])OP(=O)([O-])[O-])[C@@H](O)[C@H]1O
- H2O (WATER; mnx:WATER), H2O, charge 0, SMILES [H]O[H]
EC numbers: 3.6.3.1 (Transferred entry: 7.6.2.1)

The same reaction in each source database:
- ModelSEED rxn18230 (Mg2+-ATPase; 3.6.3.1-RXN.ce.metaexp.CPD-8266_CPD-8266; ATP phosphohydrolase (phospholipid-flipping); aminophospholipid-transporting ATPase; flippase; phospholipid-translocating ATPase): H2O [inside] + ATP [inside] + 1-(9Z,12Z,15Z-octadecatrienoyl)-2-(7Z, 10Z, 13Z-hexadecatrienoyl)-sn-glycero-3-phosphate [inside] = ADP [inside] + Phosphate [inside] + H+ [inside] + 1-(9Z,12Z,15Z-octadecatrienoyl)-2-(7Z, 10Z, 13Z-hexadecatrienoyl)-sn-glycero-3-phosphate [outside]
